SLC23A1 (Homo sapiens): relations recorded in HumanCyc
The pairs below are inferred automatically from reactions and complexes. Any citations are for those, not for the pair itself.

SLC23A1 catalyses a step that follows the step catalysed by ATP1A1 [PMID 2430951, 2477373, 2559024, 2838329, 8798450, 8833915 and 18 more]; ATP1A2 [PMID 2430951, 2477373, 2559024, 2838329, 8798450, 8833915 and 18 more]; ATP1A3 [PMID 2430951, 2477373, 2559024, 2838329, 8798450, 8833915 and 18 more]; ATP1A4 [PMID 2430951, 2477373, 2559024, 2838329, 8798450, 8833915 and 18 more]; ATP1B1 [PMID 2430951, 2477373, 2559024, 2838329, 8798450, 8833915 and 18 more]; ATP1B2 [PMID 2430951, 2477373, 2559024, 2838329, 8798450, 8833915 and 18 more]; ATP1B3 [PMID 2430951, 2477373, 2559024, 2838329, 8798450, 8833915 and 18 more]; FXYD2 [PMID 2430951, 2477373, 2559024, 2838329, 8798450, 8918259 and 11 more]; NKAIN1; NKAIN2; NKAIN3; NKAIN4; SLC24A2 [PMID 9478004, 10471399, 10484410, 10556483, 10556521, 10631088 and 8 more]; SLC24A3 [PMID 9478004, 10471399, 10484410, 10556483, 10556521, 10631088 and 8 more]; SLC24A4; SLC24A5; SLC8A1; SLC8A2 [PMID 2484986, 10471399, 10556483, 10556521, 10631088, 11396616 and 4 more].
SLC23A1 catalyses a step that precedes the step catalysed by ATP1A1 [PMID 2430951, 2477373, 2559024, 2838329, 8798450, 8833915 and 18 more]; ATP1A2 [PMID 2430951, 2477373, 2559024, 2838329, 8798450, 8833915 and 18 more]; ATP1A3 [PMID 2430951, 2477373, 2559024, 2838329, 8798450, 8833915 and 18 more]; ATP1A4 [PMID 2430951, 2477373, 2559024, 2838329, 8798450, 8833915 and 18 more]; ATP1B1 [PMID 2430951, 2477373, 2559024, 2838329, 8798450, 8833915 and 18 more]; ATP1B2 [PMID 2430951, 2477373, 2559024, 2838329, 8798450, 8833915 and 18 more]; ATP1B3 [PMID 2430951, 2477373, 2559024, 2838329, 8798450, 8833915 and 18 more]; DBH [PMID 567644, 10471399, 10556483, 10556521, 10631088, 11396616 and 4 more]; FXYD2 [PMID 2430951, 2477373, 2559024, 2838329, 8798450, 8918259 and 11 more]; NKAIN1; NKAIN2; NKAIN3; NKAIN4; PAM; SLC24A2 [PMID 9478004, 10471399, 10484410, 10556483, 10556521, 10631088 and 8 more]; SLC24A3 [PMID 9478004, 10471399, 10484410, 10556483, 10556521, 10631088 and 8 more]; SLC24A4; SLC24A5 [PMID 10471399, 10556483, 10556521, 11396616, 18166528, 23010199 and 1 more]; SLC8A1; SLC8A2 [PMID 2484986, 10471399, 10556483, 10556521, 10631088, 11396616 and 4 more].
SLC23A1 controls transport of the chemical L-ascorbate [PMID 10471399, 10556483, 10556521, 10631088, 11396616, 15705056 and 2 more]; sodium(1+) [PMID 10471399, 10556483, 10556521, 11396616].